Reaction: reduced krill luciferin (MNXM1100413) + O2 (MNXM735438) = oxidized krill luciferin (MNXM1363678) + hnu (MNXM517) + H2O (WATER)
Not balanced or not checked.

The same reaction in each source database:
- MetaCyc: reduced krill luciferin + dioxygen => oxidized krill luciferin + H2O + hν

Names: dinoflagellate luciferase
EC numbers: 1.13.12.18 (dinoflagellate luciferase)
Source identifiers: MetaCyc RXN-18838
MetaNetX MNXR164094
